A compound

Properties
  Formula: C11H21NO6S2
  Exact mass: 327.0810
  Mol weight: 327.42

Reactions
  4-Methylthiobutylthiohydroximate + UDP-glucose <=> this compound + UDP (R08668, EC 2.4.1.195)
  this compound + 3'-Phosphoadenylyl sulfate <=> Glucoiberverin + Adenosine 3',5'-bisphosphate (R08669, EC 2.8.2.-)

Pathways
  Glucosinolate biosynthesis (map00966)
  Biosynthesis of secondary metabolites (map01110)
  2-Oxocarboxylic acid metabolism (map01210)

Classification
  Glycosides > S-glycosides

This compound is 3-Methylthiopropyl-desulfoglucosinolate.
KEGG compound C17244

Cross-references
  PubChem: 96023652
  NIKKAJI: J2.806.224I
